Pathway figure: Navigating the Myo-REG resource
Paper: Myo-REG: A Portal for Signaling Interactions in Muscle Regeneration. Alessandro Palma, et al. Front Physiol. 2019;10:1216. PMC6776608, F2

Caption: Navigating the Myo-REG resource. (A) In the homepage a network of the cell interactions occurring in muscle regeneration is the main entry point to the information annotated in Myo-REG. By clicking on any edges, a pop-up window is displayed (B) showing the annotation for the selected interaction. By clicking a cell icon, a pop-up window is displayed offering the possibility to select either the “Cell interactions” or the “Pathways” tabs. (C) By selecting the pathway tab the user can choose to display a network representation of the pathways that are relevant for that cell type. (D) The annotation of an interaction (e.g., INSR-PI3K) displayed after clicking the edge on the graph. (E) The cell–cell interactions graph displayed for a selected cell type (FAP). (F) The annotation of an interaction displayed after clicking on an edge of the graph. Edge colors represent distinct interaction types according to the legend displayed on the top-left corner of the graph. Icons with three green circles represent cytokines participating in the process of muscle regeneration.
